Organism: Methanocaldococcus jannaschii (strain ATCC 43067 / DSM 2661 / JAL-1 / JCM 10045 / NBRC 100440) (Methanococcus jannaschii)

Sub-pathway: coenzyme B and coenzyme M from coenzyme M-coenzyme B heterodisulfide
Step 1 of 1: CoB--CoM heterodisulfide reductase iron-sulfur subunit A, gene hdrA (MJ1190), UniProt P60200, EC 1.8.98.-
  Cofactors: [4Fe-4S] cluster, FAD
  Function: Part of a complex that catalyzes the reversible reduction of CoM-S-S-CoB to the thiol-coenzymes H-S-CoM (coenzyme M) and H-S-CoB (coenzyme B).
  Evidence for the pathway: by similarity
Step 1 of 1: CoB--CoM heterodisulfide reductase subunit B 1, gene hdrB1 (MJ0743), UniProt Q58153, EC 1.8.98.-
  Function: Part of a complex that catalyzes the reversible reduction of CoM-S-S-CoB to the thiol-coenzymes H-S-CoM (coenzyme M) and H-S-CoB (coenzyme B).
  Evidence for the pathway: by similarity
Step 1 of 1: CoB--CoM heterodisulfide reductase subunit B 2, gene hdrB2 (MJ0863), UniProt Q58273, EC 1.8.98.-
  Function: Part of a complex that catalyzes the reversible reduction of CoM-S-S-CoB to the thiol-coenzymes H-S-CoM (coenzyme M) and H-S-CoB (coenzyme B).
  Evidence for the pathway: by similarity
Step 1 of 1: CoB--CoM heterodisulfide reductase iron-sulfur subunit C 1, gene hdrC1 (MJ0744), UniProt Q58154, EC 1.8.98.-
  Cofactors: [4Fe-4S] cluster
  Function: Part of a complex that catalyzes the reversible reduction of CoM-S-S-CoB to the thiol-coenzymes H-S-CoM (coenzyme M) and H-S-CoB (coenzyme B).
  Evidence for the pathway: by similarity
Step 1 of 1: CoB--CoM heterodisulfide reductase iron-sulfur subunit C 2, gene hdrC2 (MJ0864), UniProt Q58274, EC 1.8.98.-
  Cofactors: [4Fe-4S] cluster
  Function: Part of a complex that catalyzes the reversible reduction of CoM-S-S-CoB to the thiol-coenzymes H-S-CoM (coenzyme M) and H-S-CoB (coenzyme B).
  Evidence for the pathway: by similarity

Pathway: coenzyme M-coenzyme B heterodisulfide reduction (cofactor metabolism) in Methanocaldococcus jannaschii (strain ATCC 43067 / DSM 2661 / JAL-1 / JCM 10045 / NBRC 100440) (Methanococcus jannaschii).
